A biosynthetic gene cluster
Organism: Nostoc punctiforme PCC 73102 (NCBI taxon 63737)
Biosynthetic class: NRPS, Type I (release by macrolactonization); PKS, Type I
Locus: NC_010628.1, positions 2667205-2708401. Evidence linking the locus to the compound: Gene expression correlated with compound production
Annotation: completeness complete, quality questionable.

Genes, in cluster order
- NPUN_RS10970 (WP_012408783.1; 4389 aa, + strand): non-ribosomal peptide synthetase. role: scaffold biosynthesis; domain order Condensation_LCL - AMP-binding - PCP - Condensation_LCL - AMP-binding - PCP - Condensation_LCL - AMP-binding - PCP - Condensation_LCL - AMP-binding - PCP; EC 5.1.1.13, 1.2.1.31
- NPUN_RS10975 (WP_012408784.1; 1258 aa, + strand): acyltransferase domain-containing protein. role: scaffold biosynthesis; domain order PKS_KS(Hybrid-KS) - PKS_AT - PCP
- NPUN_RS40615 (WP_012408785.1; 3883 aa, + strand): non-ribosomal peptide synthetase. role: scaffold biosynthesis; domain order Condensation_LCL - AMP-binding - PCP - Condensation_LCL - AMP-binding - PCP - Epimerization - TIGR01720 - Condensation_DCL - AMP-binding - PCP; EC 1.2.1.31, 5.1.1.11
- NPUN_RS40620 (WP_012408786.1; 2535 aa, + strand): non-ribosomal peptide synthetase. role: scaffold biosynthesis; domain order Condensation_LCL - AMP-binding - PCP - Condensation_LCL - AMP-binding - PCP - Thioesterase
- NPUN_RS10990 (WP_012408787.1; 265 aa, + strand): hypothetical protein
- NPUN_RS10995 (WP_012408788.1; 368 aa, + strand): zinc-binding dehydrogenase. role: precursor biosynthesis; domain order PKS_ER
- proC (NPUN_RS11000, WP_012408789.1; 273 aa, + strand): pyrroline-5-carboxylate reductase. role: precursor biosynthesis; EC 1.5.1.2
- NPUN_RS11005 (WP_012408790.1; 663 aa, + strand): ABC transporter ATP-binding protein/permease. role: transport

Assembly line
Module 1 on NPUN_RS10970 (NRPS type1): condensation (LCL) - adenylation selecting isoleucine [Structure-based inference [PMID 31091070]]
Module 2 on NPUN_RS10970 (NRPS type1): condensation (LCL) - adenylation selecting serine [Structure-based inference [PMID 31091070]]
Module 3 on NPUN_RS10970 (NRPS type1): condensation (LCL) - adenylation selecting 4S-methylproline [Structure-based inference [PMID 31091070]]
Module 4 on NPUN_RS10970 (NRPS type1): condensation (LCL) - adenylation selecting leucine [Structure-based inference [PMID 31091070]]
Module 5 on NPUN_RS10975 (PKS modular): ketosynthase - acyltransferase - ACP
Module 6 on NPUN_RS40615 (NRPS type1): condensation (LCL) - adenylation selecting leucine [Structure-based inference [PMID 31091070]]
Module 7 on NPUN_RS40615 (NRPS type1): condensation (LCL) - adenylation selecting glycine [Structure-based inference [PMID 31091070]] - epimerase
Module 8 on NPUN_RS40615 (NRPS type1): condensation (DCL) - adenylation selecting asparagine [Structure-based inference [PMID 31091070]]
Module 9 on NPUN_RS40620 (NRPS type1): condensation (LCL) - adenylation selecting proline [Structure-based inference [PMID 31091070]]
Module 10 on NPUN_RS40620 (NRPS type1): condensation (LCL) - adenylation selecting tyrosine [Structure-based inference [PMID 31091070]]

References: PMID 15094385, PMID 25624477, PMID 28939609, PMID 31091070

This cluster makes nostopeptolide A1, nostopeptolide 1052 (MIBiG BGC0002061).

Compounds
- nostopeptolide A1: C53H80N10O14; SMILES CCCC(=O)N[C@H](C(=O)N[C@H]1COC(=O)[C@@H]2CCCN2C(=O)[C@H](CC2=CC=C(O)C=C2)NC(=O)[C@H](CC(N)=O)NC(=O)CNC(=O)[C@H](CC(C)C)NC(=O)CC(=O)[C@H](CC(C)C)NC(=O)[C@@H]2C[C@H](C)CN2C1=O)[C@@H](C)CC; structure evidence: NMR; Mass spectrometry; database ids pubchem:10796211, npatlas:NPA032798
- nostopeptolide 1052: SMILES OC1=CC=C(C[C@@H](C(N2[C@@H](CCC2)C(OC[C@@H](C(N3[C@@H](C[C@H](C)C3)C(N[C@@H](CC(C)C)C(CC(N[C@H]4CC(C)C)=O)=O)=O)=O)NC([C@@H](NC(C)=O)[C@H](CC)C)=O)=O)=O)NC([C@H](CC(N)=O)NC(CNC4=O)=O)=O)C=C1